Asymmetric localization of PCP proteins

Organism: Homo sapiens
Source: Reactome R-HSA-4608870

Part of: PCP/CE pathway

One of the hallmarks of the Planar Cell Polarity pathway is the asymmetric distribution of proteins on opposite membranes of a single cell. In Drosophila, Stbm and Pk (homologues to the human VANGL1/2 and PRICKLE1/2/3) colocalize opposite Fz, Dsh and Dgo (FZD, DVL, and ANKRD6, respectively). The two complexes antagonize each other, with Fz:Dsh:Dgo acting to promote signaling downstream of Dsh, while the Stbm:Pk complex restricts this signaling (reviewed in Seifert and Mlodzik, 2007). Asymmetric localization of some PCP proteins is also seen in vertebrates (Montcouquiol et al, 2003, 2006; Wang et al, 2006, Narimatsu et al, 2009) although the patterns of localization differ from that of flies. The details of how localization is established and how the asymmetrical distribution of proteins is translated into gross morphological processes remain to be fully elucidated.
PMID: 17230199, 16687519, 16495441, 19379695, 12724779

Steps in order:

Step 1. WNT5A binding to FZD promotes PRICKLE1 degradation
Binding of WNT5A to FZD receptors triggers the phosphorylation of DVL2 in the constitutive DVL2:PARD6A complex and is required for the SMURF-mediated degradation of the core PCP protein PRICKLE1 (Narimatsu et al, 2009)
Reaction: palmitoleyl-N-glycosyl WNT5A [extracellular region] + WNT5A-binding FZDs [plasma membrane] -> WNT5A:FZD [plasma membrane]
Where:
  palmitoleyl-N-glycosyl WNT5A: with N4-glycosyl-L-asparagine, O-palmitoleyl-L-serine at 244
  WNT5A-binding FZDs = any of FZD5, FZD1, FZD2, FZD3, FZD4, FZD7, FZD8
  WNT5A:FZD = complex of palmitoleyl-N-glycosyl WNT5A, WNT5A-binding FZDs
PMID: 19379695
Follows, from another pathway: secretion of WNT ligands (in WNT ligand biogenesis and trafficking)
Next: step 2

Step 2. DVL2 is phosphorylated after WNT5A binding to FZD
DVL2 is phosphorylated upon WNT5A stimulation of HEK293 cells. In human mammary carcinoma cells, DVL2 has been shown to be constititutively bound to PARD6A, irrespective of WNT stimulation and DVL phosphorylation (Narimatsu et al, 2009). PARD6A is a partitioning protein with known roles in the establishment of apico-basal polarity (reviewed in Chen and Zhang, 2013). More recently, PARD6A and the SMURF ubiquitin ligases have been implicated in the PCP pathway, targeting the core PCP protein Prickle1 for degradation (Narimatsu et al, 2009). WNT5A-dependent phosphorylation of DVL2 is required for the subsequent recruitment of SMURF1/2 ubiquitin ligases to the DVL2-PARD6A complex (Narimatsu et al, 2009)
Reaction: PARD6A:p-DVL2 [cytoplasmic side of plasma membrane] + ATP [cytosol] -> ADP [nucleoplasm] + PARD6A:pp-DVL2 [cytosol]
Enzyme or catalyst: unknown kinase [cytosol], protein serine/threonine kinase activity (EC 2.7.11.-)
Activators (+): WNT5A:FZD [plasma membrane]
Where:
  PARD6A:p-DVL2 = complex of PARD6A, p-DVL2
  p-DVL2: with phosphorylated residue
  PARD6A:pp-DVL2 = complex of PARD6A, pp-DVL2
  pp-DVL2: with 2 x phosphorylated residue
PMID: 23535009, 19379695
Next: step 3

Step 3. SMURF1/2 are recruited to the DVL2:PARD6A complex
The E3 ubiquitin ligases SMURF1/2 are recruited to the DVL:PARD6A complex after WNT5A stimulation. Recruitment depends on DVL2 phosphorylation and is mediated by the DEP domain of DVL2 that is important for PCP signaling (Narimatsu et al, 2009; Boutros et al, 1998). Smurf1 and 2 mutant mice show defects in convergent extension and neural tube closure, as well as misorientation of sensory hairs in the inner ear, phenotypes consistent with a role for SMURFs in the PCP pathway (Narimatsu et al, 2009).
Reaction: SMURF [cytosol] + PARD6A:pp-DVL2 [cytosol] -> PARD6A:pp-DVL2:SMURF [plasma membrane]
Where:
  SMURF = any of SMURF2, SMURF1
  PARD6A:pp-DVL2:SMURF = complex of SMURF, PARD6A:pp-DVL2
PMID: 19379695, 9674432
Next: step 4

Step 4. SMURF1/2 ubiquitinates PRICKLE1
PRICKLE1 is a conserved PCP protein with a localization pattern opposite to that of DVL. PRICKLE1 is recruited to the PARD6A:ppDVL2:SMURF complex through its interaction with DVL and is subsequently ubiquitinated by the E3 ligase activity of SMURF (Narimatsu et al, 2009; Jenny et al, 2005). This leads to localized degradation of PRICKLE1, contributing to its asymmetrical localization (Narimatsu et al, 2009). Note that in this reaction the interaction between PRICKLE1 and DVL is not shown.
Reaction: PRICKLE1 + ubiquitin -> ub-PRICKLE1
Location: cytosol
Enzyme or catalyst: PARD6A:pp-DVL2:SMURF [plasma membrane], ubiquitin protein ligase activity (active unit: SMURF) (EC 2.3.2.-)
Where:
  ubiquitin = any of RPS27A(1-76), UBA52(1-76), UBB(1-76), UBB(77-152), UBB(153-228), UBC(1-76), UBC(77-152), UBC(153-228), UBC(229-304), UBC(305-380), UBC(381-456), UBC(457-532), UBC(533-608), UBC(609-684)
  ub-PRICKLE1: with ubiquitinylated lysine
PMID: 15937478, 19379695
Next: step 5

Step 5. PRICKLE1 is degraded by the proteasome
Localized degradation of ub-PRICKLE1 contributes to asymmetric localization of the protein (Narimatsu et al, 2009).
Inputs: ub-PRICKLE1
Location: cytosol
Enzyme or catalyst: 26S proteasome, endopeptidase activity
Where:
  26S proteasome = complex of 20S CP, 19S regulatory particle
  20S CP = complex of 2 20S CP inner ring, 2 20S CP outer ring
  20S CP inner ring = complex of PSMB3, PSMB7, PSMB5, PSMB6, PSMB4, PSMB2, PSMB1
  20S CP outer ring = complex of PSMA6, PSMA3, PSMA7, PSMA1, PSMA5, PSMA2, PSMA4
  19S regulatory particle = complex of 19S RP lid, 19S RP base
  19S RP lid = complex of PSMD8, LP2
  LP2 = complex of 19S RP Lid Module 1, 19S RP LP3
  19S RP Lid Module 1 = complex of PSMD11, RPN8:RPN5:RPN9:RPN11
  RPN8:RPN5:RPN9:RPN11 = complex of PSMD14, PSMD7, PSMD12, PSMD13
  19S RP LP3 = complex of PSMD6, PSMD3, SEM1
  19S RP base = complex of ADRM1, PSMD1, RPT5:RPT4, PSMC2:PSMC1:PSMD2, RPT3:RPT6
  RPT5:RPT4 = complex of PSMC6, PSMC3
  PSMC2:PSMC1:PSMD2 = complex of RPT1:RPT2, PSMD2
  RPT1:RPT2 = complex of PSMC1, PSMC2
  RPT3:RPT6 = complex of PSMC5, PSMC4
PMID: 19379695

Step 6. SCRIB is required for asymmetric membrane localization of VANGL2
VANGL2 is a core PCP protein. In Drosophila, asymmetric localization of Stbm (the fly VANGL homologue) and Fz to opposite membranes is a hallmark of the establishment of planar cell polarity (reviewed in Maung and Jenny, 2011). In the mouse inner-ear sensory hair cells, VANGL2 is also asymmetrically distributed in the membrane (Montcouquiol et al, 2003, 2006), and this distribution depends on a direct interaction with SCRIB, a peripheral membrane protein with no known role in fly PCP (reviewed in May-Simera and Kelley, 2012). Asymmetric VANGL2 localization in the mouse inner ear also depends on CELSR1, homologue to the Drosophila core PCP protein Flamingo, however a direct interaction between VANGL2 and CELSR1 has not been demonstrated (Montcouquiol et al, 2006).
Reaction: VANGL2 [plasma membrane] + SCRIB [cytosol] -> VANGL2:SCRIB [plasma membrane]
Where:
  VANGL2:SCRIB = complex of VANGL2, SCRIB
PMID: 16687519, 21983142, 12724779, 23140627
Next: step 7

Step 7. VANGL2 is required for asymmetric membrane localization of FZD3
FZD3 shows an asymmetric distribution in the membrane of the mouse inner-ear sensory hair cells in a manner that depends on a direct interaction with VANGL2 (Montcouquiol et al, 2006). In this respect, the vertebrate PCP pathway differs from that of flies, where Vangl2 and Fz are localized to opposing membranes within a single cell (reviewed in Maung and Jenny, 2011). Note that although this reaction depicts a complex of VANGL2:FZD3 with SCRIB, the existence of this ternary complex has not been demonstrated.
Reaction: FZD3 + VANGL2:SCRIB -> VANGL2:SCRIB:FZD3
Location: plasma membrane
Where:
  VANGL2:SCRIB:FZD3 = complex of FZD3, VANGL2:SCRIB
PMID: 16687519, 21983142

Participating genes (51): ADRM1, DVL2, FZD1, FZD2, FZD3, FZD4, FZD5, FZD7, FZD8, PARD6A, PRICKLE1, PSMA1, PSMA2, PSMA3, PSMA4, PSMA5, PSMA6, PSMA7, PSMB1, PSMB2, PSMB3, PSMB4, PSMB5, PSMB6, PSMB7, PSMC1, PSMC2, PSMC3, PSMC4, PSMC5, PSMC6, PSMD1, PSMD11, PSMD12, PSMD13, PSMD14, PSMD2, PSMD3, PSMD6, PSMD7, PSMD8, RPS27A, SCRIB, SEM1, SMURF1, SMURF2, UBA52, UBB, UBC, VANGL2, WNT5A